Reaction catalysed:
- glycolaldehyde + NAD(+) + H2O = glycolate + NADH + 2 H(+)
Rhea reactions: glycolaldehyde + NAD(+) + H2O = glycolate + NADH + 2 H(+) (RHEA:20001)
Pathways recorded on its proteins:
- Carbohydrate degradation; L-fucose degradation (1)
- Carbohydrate degradation; L-rhamnose degradation (1)

Swiss-Prot proteins (1 in 1 organisms):
- Escherichia coli (strain K12): aldA (P25553)

This is EC 1.2.1.21, glycolaldehyde dehydrogenase.
Class: Oxidoreductases (EC 1.-.-.-) > Acting on the aldehyde or oxo group of donors (EC 1.2.-.-) > With NAD(+) or NADP(+) as acceptor (EC 1.2.1.-)
